# INSR-SNX2 complex

Organism: Homo sapiens
Source: CORUM
Cell line: human SNX expressed in COS7 cells
Purification: coimmunoprecipitation; western blot
Reference: PMID 9819414

After incubation of cell extracts with an insulin receptor beta-subunit antibody followed by Western blotting of the precipitates with antibody to the epitope tag, it was found that SNX1, SNX1A, and SNX2 and small amounts of SNX4 coimmunoprecipitated with the insulin receptor. SNX2 = splice variant/isoform; The insulin receptor is post-translationally cleaved into an alpha and beta subunit, the beta subunit is part of this complex.

Subunits (2):
- SNX2 (sorting nexin 2): Sorting nexin-2
- INSR (insulin receptor): Insulin receptor

Functions: insulin receptor binding
